MNXR200466: reaction in the MetaNetX namespace

Reaction: (S)-2,3-pyruvoyl-alpha-D-Gal-(1->3)-beta-D-ManNAc-(1->3)-alpha-L-FucNAc-(1->3)-alpha-D-GalNAc-PP-Und [side 1] = (S)-2,3-pyruvoyl-alpha-D-Gal-(1->3)-beta-D-ManNAc-(1->3)-alpha-L-FucNAc-(1->3)-alpha-D-GalNAc-PP-Und [side 2]
Mass and charge balanced. Transport between compartments.

The same reaction in each source database:
- MetaCyc RXN-24005: (S)-2,3-pyruvoyl-alpha-D-Gal-(1->3)-beta-D-ManNAc-(1->3)-alpha-L-FucNAc-(1->3)-alpha-D-GalNAc-PP-Und [inside] => (S)-2,3-pyruvoyl-alpha-D-Gal-(1->3)-beta-D-ManNAc-(1->3)-alpha-L-FucNAc-(1->3)-alpha-D-GalNAc-PP-Und [outside]
